Organism: Homo sapiens

Regulation collected from pathway and interaction resources:
1. FOXP3 (Forkhead box protein P3) regulates transcription of [this gene product] [HTRIdb; PMID 20554955]

Intercellular roles and location: intracellular

Target: GOLGA8B
Identifier: A8MQT2
Protein name: Golgin subfamily A member 8B